A drug

[Properties]
  Formula: C29H32N11O12STc
  Exact mass: 857.1015
  Mol weight: 856.70

[Efficacy]
  Diagnostic aid (contrast medium), Radioactive agent

This drug is Technetium tc 99m etarfolatide (USAN/INN).
KEGG drug D10491

[Classification]
  Anatomical Therapeutic Chemical (ATC) classification > V VARIOUS > V09 DIAGNOSTIC RADIOPHARMACEUTICALS > V09I TUMOUR DETECTION > V09IA Technetium (99mTc) compounds > V09IA08 Technetium (99mTc) etarfolatide

[Comment]
  ATC code: V09IA08

[Cross-references]
  CAS: 479410-20-3
  PubChem: 172232584
